Paper: PMC3358497
Pathway figure: Proposed metabolic pathway of BP-7,8-dione in three human lung cells
